# C1c-C5a:C8y+*-*+C6a:C1a+O1a-C1a+O5a
KEGG reaction class RC02744 (atom-type changes at the reaction centre, the different atoms and the matched atoms)

Substrate-product pairs:
* Pyruvate / 2-(alpha-Hydroxyethyl)thiamine diphosphate

Reactions:
* Pyruvate + Thiamin diphosphate <=> 2-(alpha-Hydroxyethyl)thiamine diphosphate + CO2 (R00014)

Pathways:
* Glycolysis / Gluconeogenesis (rn00010)
* Citrate cycle (TCA cycle) (rn00020)
* Pyruvate metabolism (rn00620)
* Lipoic acid metabolism (rn00785)

Orthologs:
* pyruvate dehydrogenase E1 component subunit alpha [EC:1.2.4.1] (K00161)
* pyruvate dehydrogenase E1 component subunit beta [EC:1.2.4.1] (K00162)
* pyruvate dehydrogenase E1 component [EC:1.2.4.1] (K00163)
* pyruvate decarboxylase [EC:4.1.1.1] (K01568)
* acetolactate synthase I/II/III large subunit [EC:2.2.1.6] (K01652)
* acetolactate synthase I/III small subunit [EC:2.2.1.6] (K01653)
* acetolactate synthase II small subunit [EC:2.2.1.6] (K11258)
